2-Phytyl-1,4-naphthoquinone
KEGG compound C13309
Also called: Demethylphylloquinone

[Properties]
- Formula: C30H44O2
- Exact mass: 436.3341
- Mol weight: 436.67

[Reactions]
- 2-Phytyl-1,4-naphthoquinone + NADPH + H+ <=> Demethylphylloquinol + NADP+ (R11061, EC 1.6.5.12)
- Phytyl diphosphate + 2-Carboxy-1,4-naphthoquinone <=> 2-Phytyl-1,4-naphthoquinone + Diphosphate + CO2 (R12255, EC 2.5.1.130)

[Pathways]
- Ubiquinone and other terpenoid-quinone biosynthesis (map00130)
- Metabolic pathways (map01100)
- Biosynthesis of secondary metabolites (map01110)
- Biosynthesis of cofactors (map01240)

[Modules]
- Phylloquinone biosynthesis, chorismate (+ phytyl-PP) => phylloquinol (M00932)

[Classification]
- Lipids > PR  Prenol lipids > PR02 Quinones and hydroquinones > PR0203 Vitamin K

[Cross-references]
- PubChem: 586053
- ChEBI: 31087
- J-GLOBAL: J1.722.871D
